Relations of Homo sapiens TNFRSF14 in Comparative Toxicogenomics Database, through Pathway Commons
Pathway Commons computed the links between genes from records about chemicals. Many just mean that two genes share a chemical or a treatment in the cited papers.

TNFRSF14 has its expression controlled by PPARA [PMID 19710929].
TNFRSF14 is affected by 1,1,1-Trichloro-2-(o-chlorophenyl)-2-(p-chlorophenyl)ethane [PMID 18204070]; 2,3,7,8-tetrachlorodibenzodioxine [PMID 20106945, 21632981]; 7,12-dimethyltetraphene [PMID 21527772]; Arsenic [PMID 19962721, 32525701]; Arsenic Trioxide [PMID 17530438]; FR900359 [PMID 37730182]; aflatoxin B1 [PMID 21641981]; all-trans-retinoic acid [PMID 15498508, 23830798, 33167477]; aripiprazole [PMID 31476115]; aristolochic acid A [PMID 33212167]; benzo[a]pyrene [PMID 21632981, 22316170, 25908611]; benzo[a]pyrene diol epoxide I [PMID 26238291]; bisphenol A [PMID 27685785]; chlorpromazine [PMID 15924885]; cisplatin [PMID 27392435, 27594783]; cocaine [PMID 20948987]; copper(II) sulfate [PMID 19549813]; cyclophosphamide [PMID 21527772]; doxorubicin [PMID 29803840]; ethyl methanesulfonate [PMID 23649840]; etoposide [PMID 21527772]; exemestane [PMID 17254854]; fluoride salt [PMID 19962721]; folic acid [PMID 16361273]; methyl methanesulfonate [PMID 23649840].
TNFRSF14 is affected by ozone [PMID 31476115, 35430440]; paracetamol [PMID 29067470]; phenobarbital [PMID 19159669]; pirinixic acid [PMID 19710929]; propanal [PMID 26079696]; quercetin [PMID 21632981]; tamibarotene [PMID 15498508]; temozolomide [PMID 31758290]; urethane [PMID 28818685]; valproic acid [PMID 29154799]; zoledronic acid [PMID 24714768].